EC 1.4.1.20, phenylalanine dehydrogenase (SABIO-RK enzyme)
Other names: L-phenylalanine:NAD+ oxidoreductase (deaminating); L-phenylalanine dehydrogenase; PHD
Class: Oxidoreductases > Acting on the CH-NH(2) group of donors > With NAD(+) or NADP(+) as acceptor

Reactions measured:
- NAD+ + H2O + L-Phenylalanine <-> NADH + H+ + NH3 + Phenylpyruvate
- NAD+ + H2O + L-Leucine <-> NADH + H+ + NH3 + 4-Methyl-2-oxopentanoate
- NAD+ + H2O + L-Valine <-> NADH + H+ + NH3 + alpha-Ketovaline
- NAD+ + H2O + L-Isoleucine <-> NADH + H+ + NH3 + (R)-2-Oxo-3-methylpentanoate
- NAD+ + H2O + L-Methionine <-> NADH + H+ + NH3 + 4-Methylthio-2-oxobutanoate
- NAD+ + H2O + L-Norleucine <-> NADH + H+ + NH3 + 2-Oxohexanoate
- NAD+ + H2O + L-Norvaline <-> NADH + H+ + NH3 + 2-Oxopentanoate
- NAD+ + H2O + L-Tyrosine <-> NADH + H+ + NH3 + 3-(4-Hydroxyphenyl)pyruvate
- NAD+ + H2O + L-Isoleucine <-> NADH + H+ + NH3 + 3-Methyl-2-oxopentanoate
- NAD+ + H2O + L-Ethionine <-> NADH + NH3 + 4-Ethylthio-2-oxobutanoate